ferulic acid
organism not stated, Comparative Toxicogenomics Database, MeSH C004999

Interactions in context:
- ferulic acid inhibits the reaction [IL17A protein binds to IL17RA protein] (PMID 31054998)
- ferulic acid inhibits the reaction [XDH protein alternative form results in increased chemical synthesis of Uric Acid] (PMID 19231354)
- ferulic acid inhibits the reaction [XDH protein alternative form results in increased reduction of bis(2,9-dimethyl-1,10-phenanthroline)copper(II)] (PMID 19231354)
